# REST (RE1 silencing transcription factor)

Organism: Homo sapiens
Source: HTRIdb
Content: experimentally verified transcription factor binding to human genes, grouped by technique and paper

Chromatin Immunoprecipitation, PMID 17823282 (1):
UCHL1
